3-O-(3,4,5-trimethoxybenzoyl)epicatechin
Homo sapiens, Comparative Toxicogenomics Database, MeSH C529447

3-O-(3,4,5-trimethoxybenzoyl)epicatechin binds to protein:
- DHFR (PMID 20054477)
